MNXR97372: 23dhbsz3 Fe III sequestration

Reaction: Fe(3+) + 2-3-dihydroxybenzoylserine trimer = 2-3-dihydroxybenzoylserine trimer-Fe-III
Not balanced or not checked.
Compounds:
- Fe(3+) (MNXM1370984; chebi:29034), Fe, charge 3, SMILES [Fe+3]
- 2-3-dihydroxybenzoylserine trimer (MNXM145882; biggM:23dhbzs3)
- 2-3-dihydroxybenzoylserine trimer-Fe-III (MNXM146250; biggM:fe3dhbzs3)

The same reaction in each source database:
- BiGG DHBSZ3FEexs (23dhbsz3 Fe III sequestration): 2-3-dihydroxybenzoylserine trimer-Fe-III = Iron (Fe3+) + 2-3-dihydroxybenzoylserine trimer
